Increased, Hepatic thyroid hormone uptake/transport leads to Thyroxine (T4) in serum, Decreased
Key event relationship 2237, AOP-Wiki
Upstream event: Increased, Hepatic thyroid hormone uptake/transport
Downstream event: Thyroxine (T4) in serum, Decreased

Taxa (evidence): African clawed frog

Part of:
- Hepatic nuclear receptor activation leading to altered amphibian metamorphosis (AOP 194)
- Competitive binding to thyroid hormone carrier protein transthyretin (TTR) leading to altered amphibian metamorphosis (AOP 366)
- Competitive binding to thyroid hormone carrier protein thyroid binding globulin (TBG) leading to altered amphibian metamorphosis (AOP 367)